Calcium mediated T-cell apoptosis involved in inclusion body myositis
Organism: Homo sapiens. WikiPathways WP5142.
Classified as: disease pathway; inclusion body myositis; apoptotic cell death pathway

Inclusion body myositis is a late onset disease of the muscles. It shares both degenerative and autoimmune features, as well as genetic factors, and also is resistant to classical treatments of immunosuppressive drugs. This pathway is based on Figure 3 of Johari M. et al. 2021.

Interactions:
- Ca²⁺ leads to Ca²⁺ (dashed line)
- Ca²⁺ stimulates PKC
- Ca²⁺ stimulates PPP3CB:PPP3CA:PPP3CC complex
- PKC stimulates PPP3CB:PPP3CA:PPP3CC complex
- MHC class I / CD8B:MHC class I / CD8A:MHC class II / CD4 complex binds TCR (stimulated by LCK)
- TCR binds ZAP70
- TCR stimulates LCK
- ZAP70 stimulates PLCG1
- LCK stimulates CRAC
- PIP2 is converted to IP3 + DAG (catalysed by PLCG1)
- IP3 binds ITPRIP [endoplasmic reticulum]
- DAG stimulates PKC
- NFATC2 is converted to NFATC2 (catalysed by PPP3CC)
- NFATC2 leads to NFATC2 [nucleus] (dashed line)
- NFATC2 [nucleus] stimulates MEF2D [nucleus]
- MEF2D [nucleus] binds EP300 [nucleus]
- EP300 [nucleus] stimulates NR4A1 [nucleus]
- NR4A1 [nucleus] stimulates [Apoptosis] [nucleus]
- HDAC1:HDAC2 complex binds EP300 [nucleus]
- Ca²⁺ binds CALM1
- Ca²⁺ stimulates CAPN2
- Ca²⁺ leads to Ca²⁺ [endoplasmic reticulum] (dashed line)
- CALM1 stimulates PPP3CB:PPP3CA:PPP3CC complex
- CALM1 stimulates CABIN1
- CABIN1 inhibits PPP3CB:PPP3CA:PPP3CC complex
- CABIN1 is converted to CABIN1 [nucleus]
- CABIN1 [nucleus] inhibits MEF2D [nucleus]
- CAPN2 stimulates CABIN1
- Ca²⁺ [endoplasmic reticulum] leads to Ca²⁺ (dashed line)

Genes and proteins (20): HDAC1, CALM1, HDAC2, NR4A1, ATP2A1, EP300, LCK, PPP3CB, CABIN1, MEF2D, PLCG1, CD8B, CD8A, CD4, ITPRIP, ZAP70, PPP3CA, NFATC2, CAPN2, PPP3CC

Metabolites: IP3 (PubChem-compound 55310), Ca²⁺ (CHEBI:29108), PIP2 (Wikidata Q3083814), DAG (PubChem-compound 6026790)

Linked pathways: Apoptosis
Diagram labels: Legend; Extracellular space; Binding; Conversion; Stimulation / activation; Calcium channel regulates intracellular Ca levels; Cytoplasm; Cellular location change; Catalysis; Phosphorylation state; Nucleus; Endoplasmic reticulum
Notes on components:
- CALM1: Refers to the calmodulin family of genes
- TCR: T cell receptor (TCR) complex
- ATP2A1: Calcium channel - Supervises intracellular Ca levels
- MHC class I / CD8B: CD8 glycoprotein co-receptor for the T cell receptor (TCR). This is the beta isoform of the protein.
- MHC class I / CD8A: CD8 glycoprotein co-receptor for the T cell receptor (TCR). This is the alpha isoform of the protein.
- MHC class II / CD4: CD4 glycoprotein co-receptor for the T cell receptor (TCR).
- ITPRIP: IP3 receptor for the calcium channel
References:
- Johari M. (2021) Comprehensive transcriptomic analysis shows disturbed calcium homeostasis and deregulation of T lymphocyte apoptosis in inclusion body myositis .